Organism: Anoxybacillus flavithermus (strain DSM 21510 / WK1)

Sub-pathway: 5-amino-1-(5-phospho-D-ribosyl)imidazole from N(2)-formyl-N(1)-(5-phospho-D-ribosyl)glycinamide
Step 1 of 2: Phosphoribosylformylglycinamidine synthase subunit PurL, gene purL (Aflv_0234), UniProt B7GFT8, EC 6.3.5.3
  N(2)-formyl-N(1)-(5-phospho-beta-D-ribosyl)glycinamide + L-glutamine + ATP + H2O = 2-formamido-N(1)-(5-O-phospho-beta-D-ribosyl)acetamidine + L-glutamate + ADP + phosphate + H(+) [RHEA:17129]
  Location: Cytoplasm
  Function: Part of the phosphoribosylformylglycinamidine synthase complex involved in the purines biosynthetic pathway. Catalyzes the ATP-dependent conversion of formylglycinamide ribonucleotide (FGAR) and glutamine to yield formylglycinamidine ribonucleotide (FGAM) and glutamate. The FGAM synthase complex is composed of three subunits. PurQ produces an ammonia molecule by converting glutamine to glutamate. PurL transfers the ammonia molecule to FGAR to form FGAM in an ATP-dependent manner. PurS interacts with PurQ and PurL and is thought to assist in the transfer of the ammonia molecule from PurQ to PurL.
  Evidence for the pathway: by sequence model
Step 1 of 2: Phosphoribosylformylglycinamidine synthase subunit PurQ, gene purQ (Aflv_0233), UniProt B7GFT7, EC 6.3.5.3, 3.5.1.2
  N(2)-formyl-N(1)-(5-phospho-beta-D-ribosyl)glycinamide + L-glutamine + ATP + H2O = 2-formamido-N(1)-(5-O-phospho-beta-D-ribosyl)acetamidine + L-glutamate + ADP + phosphate + H(+) [RHEA:17129]
  L-glutamine + H2O = L-glutamate + NH4(+) [RHEA:15889]
  Location: Cytoplasm
  Function: Part of the phosphoribosylformylglycinamidine synthase complex involved in the purines biosynthetic pathway. Catalyzes the ATP-dependent conversion of formylglycinamide ribonucleotide (FGAR) and glutamine to yield formylglycinamidine ribonucleotide (FGAM) and glutamate. The FGAM synthase complex is composed of three subunits. PurQ produces an ammonia molecule by converting glutamine to glutamate. PurL transfers the ammonia molecule to FGAR to form FGAM in an ATP-dependent manner. PurS interacts with PurQ and PurL and is thought to assist in the transfer of the ammonia molecule from PurQ to PurL.
  Evidence for the pathway: by sequence model

Sub-pathway: 5-amino-1-(5-phospho-D-ribosyl)imidazole-4-carboxamide from 5-amino-1-(5-phospho-D-ribosyl)imidazole-4-carboxylate
Step 1 of 2: Phosphoribosylaminoimidazole-succinocarboxamide synthase, gene purC (Aflv_0231), UniProt B7GFT5, EC 6.3.2.6
  5-amino-1-(5-phospho-D-ribosyl)imidazole-4-carboxylate + L-aspartate + ATP = (2S)-2-[5-amino-1-(5-phospho-beta-D-ribosyl)imidazole-4-carboxamido]succinate + ADP + phosphate + 2 H(+) [RHEA:22628]
  Evidence for the pathway: by sequence model

Sub-pathway: 5-formamido-1-(5-phospho-D-ribosyl)imidazole-4-carboxamide from 5-amino-1-(5-phospho-D-ribosyl)imidazole-4-carboxamide (10-formyl THF route)
Step 1 of 1: Bifunctional purine biosynthesis protein PurH, gene purH (Aflv_0238), UniProt B7GFU2, EC 2.1.2.3, 3.5.4.10
  (6R)-10-formyltetrahydrofolate + 5-amino-1-(5-phospho-beta-D-ribosyl)imidazole-4-carboxamide = 5-formamido-1-(5-phospho-D-ribosyl)imidazole-4-carboxamide + (6S)-5,6,7,8-tetrahydrofolate [RHEA:22192]
  IMP + H2O = 5-formamido-1-(5-phospho-D-ribosyl)imidazole-4-carboxamide [RHEA:18445]
  Evidence for the pathway: by sequence model

Sub-pathway: IMP from 5-formamido-1-(5-phospho-D-ribosyl)imidazole-4-carboxamide
Step 1 of 1: Bifunctional purine biosynthesis protein PurH, gene purH (Aflv_0238), UniProt B7GFU2, EC 2.1.2.3, 3.5.4.10
  (6R)-10-formyltetrahydrofolate + 5-amino-1-(5-phospho-beta-D-ribosyl)imidazole-4-carboxamide = 5-formamido-1-(5-phospho-D-ribosyl)imidazole-4-carboxamide + (6S)-5,6,7,8-tetrahydrofolate [RHEA:22192]
  IMP + H2O = 5-formamido-1-(5-phospho-D-ribosyl)imidazole-4-carboxamide [RHEA:18445]
  Evidence for the pathway: by sequence model

Pathway: IMP biosynthesis via de novo pathway (purine metabolism) in Anoxybacillus flavithermus (strain DSM 21510 / WK1).
